KRTAP4-11 (Homo sapiens): relations recorded in Comparative Toxicogenomics Database

KRTAP4-11 is affected by Polystyrenes [PMID 25102311]; Resveratrol [PMID 23557933]; crocidolite asbestos [PMID 29523930].